MNXR133068: aldehyde dehydrogenase (NAD(+))

Reaction: NADH + hydratropic acid + H(+) = 2-phenylpropanal + NAD(+) + H2O
Mass and charge balanced.
Compounds:
- NADH (MNXM10; chebi:57945), C21H27N7O14P2, charge -2, SMILES NC(=O)C1=CN([C@@H]2O[C@H](COP(=O)([O-])OP(=O)([O-])OC[C@H]3O[C@@H](N4C=NC5=C4N=CN=C5N)[C@H](O)[C@@H]3O)[C@@H](O)[C@H]2O)C=CC1
- hydratropic acid (MNXM18580; chebi:48526), C9H10O2, charge 0, SMILES CC(C(=O)O)C1=CC=CC=C1
- H(+) (MNXM1; mnx:PROTON), H, charge 1, SMILES [H+]
- 2-phenylpropanal (MNXM116994; chebi:149463), C9H10O, charge 0, SMILES CC(C=O)C1=CC=CC=C1
- NAD(+) (MNXM8; chebi:57540), C21H26N7O14P2, charge -1, SMILES NC(=O)C1=CC=C[N+]([C@@H]2O[C@H](COP(=O)([O-])OP(=O)([O-])OC[C@H]3O[C@@H](N4C=NC5=C4N=CN=C5N)[C@H](O)[C@@H]3O)[C@@H](O)[C@H]2O)=C1
- H2O (WATER; mnx:WATER), H2O, charge 0, SMILES [H]O[H]
EC numbers: 1.2.1.3 (aldehyde dehydrogenase (NAD(+)))

The same reaction in each source database:
- SABIO-RK 6941: NAD+ + H2O + alpha-Phenylpropionaldehyde = NADH + H+ + alpha-Phenylpropionate
